Curated chemical-gene interactions, Comparative Toxicogenomics Database
Organism: organism not stated

The compound results in decreased activity of protein:
- TNKS (PMID 24900770)

Interactions in context:
- the compound binds to and results in decreased activity of TNKS2 protein (PMID 24900770)

Compound: rucaparib (MeSH C531549)
